EC 3.4.22.1: cathepsin B (BRENDA) (part 3 of 17)
Reaction: Hydrolysis of proteins with broad specificity for peptide bonds. Preferentially cleaves -Arg-Arg-/- bonds in small molecule substrates (thus differing from cathepsin L). In addition to being an endopeptidase, shows peptidyl-dipeptidase activity, liberating C-terminal dipeptides
Substrates and products in Homo sapiens: carbobenzoxy-Arg-Arg-7-amido-4-methylcoumarin + H2O -> carbobenzoxy-Arg-Arg + 7-amino-4-methylcoumarin (an endoproteolytic substrate) [Schenker 2008]; Gelatin + H2O -> ? [Geraghty 2008]; carbobenzoxy-Arg-Arg-7-amido-4-methylcoumarin hydrochloride + H2O -> carbobenzoxy-Arg-Arg + 7-amino-4-methylcoumarin hydrochloride [Wang 2008]; benzyloxycarbonyl-Phe-Arg-4-methylcoumarin 7-amide + H2O -> benzyloxycarbonyl-Phe-Arg + 7-amino-4-methylcoumarin [Cunha 2009]; Ac-His-Pro-Val-Lys-7-amido-3-carbamoylmethyl-4-methylcoumarin + H2O -> Ac-His-Pro-Val-Lys + 7-amino-3-carbamoyl-4-methylcoumarin (assay at pH 5.5, 37°C) [Li 2009b]; Ac-Arg-Arg-4-methyl-7-amidocoumarin + H2O -> Ac-Arg-Arg + 4-methyl-7-aminocoumarin [Bhoopathi 2010]; the assay uses a modified aminomethylcoumarin dipeptide substrate, which generates a fluorescent signal upon cleavage by cathepsin B [Huryn 2009]; N-benzyloxycarbonyl-L-lysine 4-nitrophenyl ester + H2O -> ? [Spencer 2009a]; N-carbobenzoxy-L-lysine 4-nitrophenyl ester + H2O -> N-carbobenzoxy-L-Lys + 4-nitrophenol [Casini 2010]; BODIPY FL casein + H2O -> ? [Mirkovic 2009]; DQ-collagen IV + H2O -> ? [Mirkovic 2009]; cathepsin B is a cysteine protease with both endopeptidase and exopeptidase activity [Mirkovic 2009]; procathepsin B shows autocatalytic processing triggered by proenzyme activity, identification of cleavage sites and initiation mechanism, overview. A multi-step process, starting with a unimolecular conformational change of the zymogen, which unmasks the active site and, in the presence of negatively charged molecules and/or surfaces, also converts the zymogen into a better substrate, followed by the bimolecular proteolytic removal of the propeptide [Pungercar 2009]; N-benzyloxycarbonyl-L-arginyl-L-arginyl-4-methylcoumarin 7-amide + H2O -> N-benzyloxycarbonyl-L-arginyl-L-arginine + 7-amino-4-methylcoumarin (substrate of mature cathepsin B, also procathepsin B is catalytically active on the synthetic substrate but to a lower extent. The unfolded proenzymeis inactive) [Pungercar 2009]; N-benzyloxycarbonyl-Arg-Arg-4-methyl-7-amidocoumarin + H2O -> N-benzyloxycarbonyl-Arg-Arg + 4-methyl-7-aminocoumarin [Reich 2009, Beckham 2009]; Boc-Asp-Pro-Arg-4-methyl-7-amidocoumarin + H2O -> Boc-Asp-Pro-Arg + 4-methyl-7-aminocoumarin [Beckham 2009]; Boc-Val-Leu-Lys-4-methyl-7-amidocoumarin + H2O -> Boc-Val-Leu-Lys + 4-methyl-7-aminocoumarin [Beckham 2009]; No activity with Boc-Val-Pro-Arg-4-methyl-7-amidocoumarin, Boc-Val-Leu-Lys-4-methyl-7-amidocoumarin, and D-Val-Leu-Arg-4-methyl-7-amidocoumarin. Wild-type cathepsin B exhibits exopeptidase activity [Beckham 2009]
Substrates and products in Homo sapiens: N-benzyloxycarbonyl-Phe-Arg-4-methyl-7-amidocoumarin + H2O -> N-benzyloxycarbonyl-Phe-Arg + 4-methyl-7-aminocoumarin [Beckham 2009]; N-benzyloxycarbonyl-Val-Ile-Arg-4-methyl-7-amidocoumarin + H2O -> N-benzyloxycarbonyl-Val-Ile-Arg + 4-methyl-7-aminocoumarin [Beckham 2009]; Tos-Gly-Pro-Arg-4-methyl-7-amidocoumarin + H2O -> Tos-Gly-Pro-Arg + 4-methyl-7-aminocoumarin [Beckham 2009]; N-benzyloxycarbonyl-Arg-Arg-4-methylcoumarin 7-amide + H2O -> N-benzyloxycarbonyl-Arg-Arg + 7-amino-4-methylcoumarin [Joy 2010, Gole 2009]; N-benzyloxycarbonyl-Phe-Arg-4-methylcoumarin 7-amide + H2O -> N-benzyloxycarbonyl-Phe-Arg + 7-amino-4-methylcoumarin [Murata 2010]; L-Arg-L-Arg-7-amido-4-methylcoumarin + H2O -> L-Arg-L-Arg + 7-amino-4-methylcoumarin [Bien 2010]; L-Phe-L-Arg-7-amido-4-methylcoumarin + H2O -> L-Phe-L-Arg + 7-amino-4-methylcoumarin [Valadares 2010]; amyloid precursor protein C-terminal fragment + H2O -> ? (cathepsin B degraded C-terminal fragments regardless of phosphorylation) [Asai 2011]; amyloid precursor protein intracellular domain + H2O -> ? [Asai 2011]; Cbz-L-Arg-L-Arg-7-amido-4-trifluoromethylcoumarin + H2O -> Cbz-L-Arg-L-Arg + 7-amino-4-methylcoumarin [Wisastra 2011]; N-CBZ-L-Arg-L-Arg-7-amido- 4-methylcoumarin + H2O -> N-CBZ-L-Arg-L-Arg + 7-amino-4-methylcoumarin [Gogiel 2012]; N,N'-diBoc-dityrosine-Gly-(isoniazid)2 + H2O -> ? [Kim 2013]; N,N'-diBoc-dityrosine-Lys-(isoniazid)2 + H2O -> ? [Kim 2013]; Z-L-Phe-L-Arg 7-amido-4-methylcoumarin + H2O -> Z-L-Phe-L-Arg + 7-amino-4-methylcoumarin [Wyczalkowska-Tomasik 2012]; 2-aminobenzoyl-Gly-Ile-Val-Arg-Ala-Lys(Dnp)-OH + H2O -> ? (exopeptidase activity) [Sosic 2013, Sosic 2018]; CBZ-Arg-Arg-7-amido-4-methylcoumarin + H2O -> CBZ-Arg-Arg + 7-amino-4-methylcoumarin (endopeptidase activity) [Sosic 2013]; CBZ-Arg-Arg-4-nitroanilide + H2O -> CBZ-Arg-Arg + 4-nitroaniline [Edem 2014]; Ac-Arg-Arg-7-amido-4-trifluoromethylcoumarin + H2O -> ? [Zhang 2017]; Abz-Ala-Phe-Arg-Ser-Ala-X-Gln-EDDnp + H2O -> Abz-Ala-Phe-Arg + Ser-Ala-X-Gln-EDDnp (kcat/Km for Abz-Ala-Phe-Arg-Ser-Ala-X-Gln-EDDnp, with X is Asn > Tyr, His, Leu, Trp > Ser, Phe, Pro Lys > Asp, Ala) [Schmitz 2019]; Abz-Ala-Phe-Arg-Ser-X-Arg-Ser-Ala-Gln-EDDnp + H2O -> Abz-Ala-Phe-Arg + Ser-X-Arg-Ser-Ala-Gln-EDDnp (kcat/Km for Abz-Ala-Phe-Arg-Ser-X-Arg-Ser-Ala-Gln-EDDnp, with X is Asn > Trp, Tyr, Ala > Ser, Phe > His, Lys > Asp, Leu, Pro) [Schmitz 2019]; Abz-Ala-X-Ala-Phe-Arg-Ser-Ala-Gln-EDDnp + H2O -> Abz-Ala-X-Ala-Phe-Arg + Ser-Ala-Gln-EDDnp (kcat/Km for Abz-Ala-X-Ala-Phe-Arg-Ser-Ala-Gln-EDDnp, with X is Leu, Tyr > Phe, Ala, Ser, Pro > His, Lys > Asn, Asp) [Schmitz 2019]
Substrates and products in Homo sapiens: Abz-Ala-X-Arg-Ser-Ala-Ala-Gln-EDDnp + H2O -> Abz-Ala-X-Arg + Ser-Ala-Ala-Gln-EDDnp (kcat/Km for Abz-Ala-X-Arg-Ser-Ala-Ala-Gln-EDDnp, with X is Phe, Leu > Arg > Ala > Pro) [Schmitz 2019]; Abz-X-Ala-Phe-Arg-Ser-Ala-Gln-EDDnp + H2O -> Abz-X-Ala-Phe-Arg + Ser-Ala-Gln-EDDnp (kcat/Km for Abz-X-Ala-Phe-Arg-Ser-Ala-Gln-EDDnp, with X is Leu, Phe, Trp > Ser, Asn, Asp, Ala > Tyr, His, Lys) [Schmitz 2019]; benzyloxycarbonyl-Phe-Arg-AMC + H2O -> ? [Schmitz 2019]; Dnp-Gly-Phe-Arg-Trp-X-OH + H2O -> Dnp-Gly-Phe + Arg-Trp-X-OH (kcat/Km for Dnp-Gly-Phe-Arg-Trp-X-OH, with X is Phe > Tyr, Ile > Leu > Cval > Arg > Lys, Pro > Gln, Ser > Asp, Glu, Ala) [Schmitz 2019]; Dnp-Gly-Phe-Arg-X-Trp-OH + H2O -> Dnp-Gly-Phe + Arg-X-Trp-OH (kcat/Km for Dnp-Gly-Phe-Arg-X-Trp-OH, with X is Phe > Ser > Leu > Ala > Ile > Tyr, Val > Gln > Lys > Gly > His, Asp > Arg > Glu) [Schmitz 2019]; Dnp-Gly-Phe-X-Phe-Trp-OH + H2O -> Dnp-Gly-Phe-X + Phe-Trp-OH (kcat/Km for Dnp-Gly-Phe-X-Phe-Trp-OH, with X is Arg > Lys > Phe > Leu > Val > His, Gln > Ser > Gly Ala > Glu > Tyr > Ile, Asp) [Schmitz 2019]; Dnp-Gly-X-Arg-Phe-Trp-OH + H2O -> Dnp-Gly-X-Arg + Phe-Trp-OH (kcat/Km for Dnp-Gly-X-Arg-Phe-Trp-OH, with X is Phe > Tyr > Lys > Val > Ala > Ile > Ser, Pro > His > Leu > Arg > Asp, Glu) [Schmitz 2019]; active site mapping with peptidic substrates and inhibitors [Schmitz 2019]; benzyloxycarbonyl-Arg-Arg-7-amido-4-methylcoumarin + H2O -> benzyloxycarbonyl-Arg-Arg + 7-amino-4-methylcoumarin (endopeptidase activity) [Sosic 2018]
Activators (+) in Homo sapiens: 2-mercaptoethanol (activates) [Simon 1986]; cysteine (activates) [Simon 1986, Swanson 1974]; dithiothreitol (activates) [Simon 1986, Gounaris 1982, Swanson 1974]; EDTA (activates) [Gounaris 1982]; thiol compounds (required for full activity) [Gounaris 1982, Evans 1978]; heparin (at pH 8.0, heparin increases the half-life of wild type enzyme from 84 sec to 433 sec) [Almeida 2001]; pepsin A [Premzl 2006]; cell treatment with attenuated bacillus Calmette-Guerin increases enzyme expression and activity [Sandes 2007]; tumor necrosis factor-related apoptosis inducing ligand (an increase in the cellular amount of active 31 kDa cathepsin B is observed after tumor necrosis factor-related apoptosis inducing ligand treatment (100 ng/ml)) [Nagaraj 2006]; activator buffer contains 5 mM EDTA, 10 mM DTT, pH 5.2 [Cavallo-Medved 2009]; interleukin-6 (IL-6, in the presence of soluble form of IL-6 receptor, sIL-6R, enhances cathepsin B expression and activity via the Cav-1-JNK-AP-1 pathway in fibroblasts of the gingiva) [Yamaguchi 2008]; Porphyromonas gingivalis strain 381 or its lipopolysaccharides increases the expression of cathepsin B 3fold in oral epithelial cells, while the expression of the cathepsin B specific inhibitor cytsatin is reduced 5fold [Elkaim 2008]; neutrophil elastase induces expression of cathepsin B in vivo and in vitro [Geraghty 2008]; emodin (i.e. 1,3,8-trihydroxy-6-methylanthraquinone, emodin at apoptosis-inducing concentrations causes expression and activation of cathepsin B protein) [Wang 2008]; lipopolysaccharide (activates a Cat-B-dependent programmed death response in endothelial cells that is independent of both myeloid differentiation factor 88 and Toll-like receptor-associated interferon-inducing factor, is blocked by both Fas-associated death domain protein and phosphatidylinositol 3 kinase. Activates both caspase- and Cat B-dependent death pathways in presence of phosphatidylinositol 3 kinase inhibitor LY294002 or the inflammatory cytokine interferon-gamma) [Li 2009a]; knockdown of cellular FLICE inhibitory protein potentiates the caspase-dependent pathway but does not activate the Cat B-dependent death response. Also knockdown of either myeloid differentiation factor 88 or Toll-like receptor-associated interferon-inducing factor expression does not affect the LPS-triggered Cat B death response in Fas-associated death domain protein-deficient human umbilical vein endothelial cells [Li 2009a]; phagocytosis of crystalline silica induces lysosomal destabilization and subsequent release of cathepsin B into the cytoplasm, leading to NALP3 activation. Release of specific proteases such as cathepsin B seems to be causally related to inflammasome activation [Morishige 2010]
Activators (+) in Homo sapiens: the autocatalytic processing of procathepsin B is triggered by proenzyme activity, overview [Pungercar 2009]; imatinib (activates cathepsin B and mediates its redistribution to the cytoplasm) [Puissant 2010]; pharmacological or short hairpin RNA-mediated inhibition of tyrosine kinase BCR-ABL triggers lysosomal membrane permeabilization that culminates in activation and redistribution of cathepsin B into the cytoplasm of chronic myelogenous leukemia cells, in which it triggers directly BCR-ABL degradation [Puissant 2010]; p53-dependent lysosomal destabilization and cathepsin B activation contribute for increased sensitivity of p21-deficient cells to embelin with enhanced caspase 9 and caspase 3 activation [Joy 2010]; DTT [Murata 2010]
Inhibitors (-) in Homo sapiens: Proteinase inhibitors (from potato tuber) [Brzin 1988]; cystatin (Ki: 29 nM) [Buttle 1988]; L-3-carboxy-2,3-trans-epoxypropionyl-leucylamido-(4-guanidino)butane (E-64) [Buttle 1988, Baricos 1988, Simon 1986]; iodoacetic acid [Simon 1986, Gounaris 1982, Evans 1978, Swanson 1974, Rhee 2009]; leupeptin [Simon 1986, Gounaris 1982, Evans 1978, Hoang 2008a]; N-ethylmaleimide [Gounaris 1982, Swanson 1974]; phenylmethanesulfonyl fluoride (18% inhibition in the presence of 10 microM) [Gounaris 1982]; 2,2'-dipyridyl disulfide [Evans 1978]; antipain [Evans 1978]; Hg2+ [Evans 1978, Swanson 1974]; Cu2+ [Swanson 1974]; N-tosyl-lysyl chloromethylketone [Swanson 1974]; p-chloromercuribenzoate [Swanson 1974]; Zn2+ [Swanson 1974]; CA074 (kinetic analysis) [Therrien 2001]; E64 (kinetic analysis) [Therrien 2001]; n-propyl-(2S,3S)-trans-epoxysuccinyl-L-Ile-OH (kinetic analysis) [Therrien 2001]; CA074 (high specificity, 34000fold more effective on enzyme than on cathepsin X) [Menard 2001]; biotin-NH-(CH2)6-NH-Gly-Gly-L-Leu(2S,3S)-trans-epoxysuccinyl-L-Leu-L-Pro-OH (selective for cathepsin B over cathepsin L) [Schaschke 2002]; methoxy-Gly-Gly-L-Leu(2S,3S)-trans-epoxysuccinyl-L-Leu-L-Pro-OH (selective for cathepsin B over cathepsin L) [Schaschke 2002]; penetratin [Schaschke 2002]; penetratin HP-CO-(CH2)5-NH-Gly-Gly-L-Leu(2S,3S)-trans-epoxysuccinyl-L-Leu-L-Pro-OH (selective for cathepsin B over cathepsin L, penetratin moiety allows penetration of cell membrane, almost complete inactivation at 300 nM, at 10 nM block of about 60% of intracellular enzyme activity) [Schaschke 2002]; rhodamine B-NH-(CH2)6-NH-Gly-Gly-L-Leu(2S,3S)-trans-epoxysuccinyl-L-Leu-L-Pro-OH (selective for cathepsin B over cathepsin L) [Schaschke 2002]; Cabin-1 (i.e. LGPVTQE, peptide from human apolipoproteinA-1, 50% inhibition at 0.45 mM) [Nakagomi 2002]; Cabin-2 (i.e. VLQSSGLYS, peptide from human immunoglobulin G gamma chain, 50% inhibition at 0.5 mM) [Nakagomi 2002]; Cabin-2(1-8) (i.e. VLQSSGLY, peptide from human immunoglobulin G gamma chain, 50% inhibition at 0.004 mM) [Nakagomi 2002]; Cabin-3 (i.e. VVSVLT, peptide from human immunoglobulin G gamma chain, 50% inhibition at 0.02 mM) [Nakagomi 2002]; Cabin-4 (i.e. LVYDAY, peptide from human transferrin, 50% inhibition at 0.0005 mM) [Nakagomi 2002]; APC-3316 (kinetics, pH-dependence of inhibition) [Cathers 2002]; APC-5840 (kinetics, pH-dependence of inhibition) [Cathers 2002]; APC-8754 (kinetics, pH-dependence of inhibition) [Cathers 2002]
Inhibitors (-) in Homo sapiens: E64 (kinetics, pH-dependence of inhibition) [Cathers 2002]; heparin (inhibition is strongly dependent on pH, no inhibition above pH 7.0) [Almeida 2001]; E-64d [Lindkvist 2006]; 4'''-methylamentoflavone (IC50: 0.00168 mM) [Pan 2005]; 7'',4'''-dimethylamentoflavone (IC50: 0.00055 mM) [Pan 2005]; amentoflavone (IC50: 0.00175 mM) [Pan 2005]; (1E,4E)-1-chloro-4-ethenyl-2-(trichloro-lambda4-tellanyl)hepta-1,4,6-trien-3-ol [Cunha 2005]; (2Z)-1,3-bis(2-methoxyphenyl)-4-(trichloro-lambda4-tellanyl)but-2-en-1-one [Cunha 2005, Cunha 2009]; (3E)-2-bromo-3-(bromomethylidene)-2-(4-methoxyphenyl)-1-oxa-2lambda4-telluraspiro[3.5]nonane [Cunha 2005]; (3E)-2-chloro-3-(chloromethylidene)-2-(4-methoxyphenyl)-1-oxa-2lambda4-telluraspiro[3.5]nonane (irreversible inhibition) [Cunha 2005]; (3E)-2-chloro-3-(chloromethylidene)-2-(4-methoxyphenyl)-1-oxa-2lambda4-telluraspiro[3.6]decane [Cunha 2005]; (3E)-4-chloro-3-([(2Z)-4-methoxy-1-methylidenepenta-2,4-dien-1-yl](dimethyl)-lambda4-tellanyl)-2-methylbut-3-en-2-ol [Cunha 2005]; 1-(dichloro[(1Z,3E,5Z)-2-chloroocta-1,3,5,7-tetraen-1-yl]-lambda4-tellanyl)-4-methoxybenzene [Cunha 2005]; E-64 [Cunha 2005, Hoang 2008a, Schmitz 2019]; N-benzyl-N,N-diethylethanaminium 2,2,2,4-tetrachloro-2,5-dihydro-2lambda6-[1,2]-oxatellurolinate complex [Cunha 2005]; (2R,3R)-3-(((1S)-1-[(4-carbamimidamidobutyl)carbamoyl]-3-methylbutyl)carbamoyl)oxirane-2-carboxylic acid [Frlan 2006]; (2R,3R)-3-(((1S)-3-methyl-1-[(3-methylbutoxy)carbonyl]butyl)carbamoyl)aziridine-2-carboxylic acid [Frlan 2006]; (2S,3S)-3-(((1S)-1-[(4-([(benzyloxy)carbonyl]amino)butyl)carbamoyl]-3-methylbutyl)carbamoyl)oxirane-2-carboxylic acid [Frlan 2006]; (2S,3S)-3-(((1S)-1-[(4-aminobutyl)carbamoyl]-3-methylbutyl)carbamoyl)oxirane-2-carboxylic acid [Frlan 2006]; (2S,3S)-3-(((1S)-1-[(4-carbamimidamidobutyl)carbamoyl]-3-methylbutyl)carbamoyl)oxirane-2-carboxylic acid [Frlan 2006]; (2S,3S)-3-(((1S)-1-[(7-aminoheptyl)carbamoyl]-3-methylbutyl)carbamoyl)oxirane-2-carboxylic acid [Frlan 2006]; (2S,3S)-3-(((1S)-3-methyl-1-[(3-methylbutoxy)carbonyl]butyl)carbamoyl)aziridine-2-carboxylic acid [Frlan 2006]; (2S,3S)-3-(((1S)-3-methyl-1-[(3-methylbutyl)carbamoyl]butyl)carbamoyl)oxirane-2-carboxylic acid [Frlan 2006]; (2S,3S)-3-([(1S)-1-(benzylcarbamoyl)-3-methylbutyl]carbamoyl)oxirane-2-carboxylic acid [Frlan 2006]; 1-[N-(tert-butoxycarbonyl)-L-phenylalanyl]-3-(ethoxycarbonyl)aziridine-2-carboxylic acid [Frlan 2006]; 1-[N-(tert-butoxycarbonyl)-L-phenylalanyl]aziridine-2,3-dicarboxylic acid [Frlan 2006]
Inhibitors (-) in Homo sapiens: 3-(([(3S)-3-((N-[(4-chloro-2-fluorophenyl)carbonyl]-3-methyl-L-phenylalanyl)amino)-3-cyanopropyl]oxy)methyl)benzoic acid (IC50: 0.000002 mM) [Frlan 2006]; 3-(([(3S)-3-cyano-3-([3-methyl-N-(phenylcarbonyl)-L-phenylalanyl]amino)propyl]oxy)methyl)benzoic acid (IC50: 0.0000094 mM) [Frlan 2006]; 3-(([(3S)-3-cyano-3-([N-(diphenylacetyl)-3-methyl-L-phenylalanyl]amino)propyl]oxy)methyl)benzoic acid (IC50: 0.0000018 mM) [Frlan 2006]; 3-([(2R)-2-cyano-2-([3-methyl-N-(2-methyl-1,3-dioxo-2,3-dihydro-1H-isoindol-5-yl)-L-phenylalanyl]amino)ethoxy]methyl)benzoic acid (IC50: 0.0000049 mM) [Frlan 2006]; 3-([(2R)-2-cyano-2-([3-methyl-N-(3-oxo-2,3-dihydro-1H-inden-5-yl)-L-phenylalanyl]amino)ethoxy]methyl)benzoic acid (IC50: 0.0000053 mM) [Frlan 2006]; 3-([(2R)-2-cyano-2-([N-(1,1-dimethyl-3-oxo-1,3-dihydro-2-benzofuran-5-yl)-3-methyl-L-phenylalanyl]amino)ethoxy]methyl)benzoic acid (IC50: 0.0000053 mM) [Frlan 2006]; 3-methylbutyl N-[(3-methoxy-1,2,4-thiadiazolidin-5-yl)carbamoyl]-L-leucyl-L-prolinate (IC50: 0.367 mM) [Frlan 2006]; 3-[(5S)-5-cyano-5-([N-(diphenylacetyl)-3-methyl-L-phenylalanyl]amino)pentyl]benzoic acid (IC50: 0.000018 mM) [Frlan 2006]; 4-(([(3S)-3-cyano-3-([N-(diphenylacetyl)-3-methyl-L-phenylalanyl]amino)propyl]oxy)methyl)benzoic acid (IC50: 0.000005 mM) [Frlan 2006]; 5,7-dihydroxy-2-(4-hydroxy-3-[7-hydroxy-2-(4-hydroxyphenyl)-4-oxo-4H-chromen-8-yl]phenyl)-4H-chromen-4-one (IC50: 0.00175 mM) [Frlan 2006]; 5,7-dihydroxy-2-(4-hydroxy-3-[7-hydroxy-2-(4-methoxyphenyl)-4-oxo-4H-chromen-8-yl]phenyl)-4H-chromen-4-one (IC50: 0.00168 mM) [Frlan 2006]; 5,7-dihydroxy-2-(4-hydroxy-3-[7-methoxy-2-(4-methoxyphenyl)-4-oxo-4H-chromen-8-yl]phenyl)-4H-chromen-4-one (IC50: 0.00055 mM) [Frlan 2006]; 5-(((2R)-2-cyano-2-[(3-methyl-N-phenyl-L-phenylalanyl)amino]ethoxy)methyl)-2-fluorobenzoic acid (IC50: 0.0000122 mM) [Frlan 2006]; 5-([(2R)-2-cyano-2-([3-methyl-N-(3-oxo-1,3-dihydro-2-benzofuran-5-yl)-L-phenylalanyl]amino)ethoxy]methyl)-2-fluorobenzoic acid (IC50: 0.0000041 mM) [Frlan 2006]; acetyl-Leu-Ile-arginal (IC50: 0.00015 mM) [Frlan 2006]; acetyl-Leu-Leu-lysinal (IC50: 0.00013 mM) [Frlan 2006]; acetyl-Leu-Phe-arginal (IC50: 0.0011 mM) [Frlan 2006]; acetyl-Leu-Phe-lysinal (IC50: 0.0001 mM) [Frlan 2006]; acetyl-Leu-Val-lysinal (IC50: 0.000004 mM) [Frlan 2006]; acetyl-Phe-Val-arginal (IC50: 0.000039 mM) [Frlan 2006]; AM4299A (irreversible inhibition, IC50: 0.000073 mM) [Frlan 2006]; AM4299B (irreversible inhibition, IC50: 0.000130 mM) [Frlan 2006]; benzyl N-(3-methoxy-1,2,4-thiadiazolidin-5-yl)-L-alanyl-L-phenylalaninate (IC50: 0.037 mM) [Frlan 2006]
Inhibitors (-) in Homo sapiens: benzyl N-([(2R,3R)-3-(butoxycarbonyl)oxiran-2-yl]carbonyl)-L-leucyl-L-prolinate [Frlan 2006]; benzyl N-([(2R,3R)-3-(ethoxycarbonyl)aziridin-2-yl]carbonyl)-L-leucinate [Frlan 2006]; benzyl N-([(2R,3R)-3-(ethoxycarbonyl)aziridin-2-yl]carbonyl)-L-leucyl-L-prolinate [Frlan 2006]; benzyl N-([(2R,3R)-3-(ethoxycarbonyl)oxiran-2-yl]carbonyl)-L-leucyl-L-prolinate [Frlan 2006]; benzyl N-([(2R,3R)-3-carboxyoxiran-2-yl]carbonyl)-L-leucyl-L-prolinate [Frlan 2006]; benzyl N-([(2S,3S)-3-(ethoxycarbonyl)aziridin-2-yl]carbonyl)-L-leucinate [Frlan 2006]; benzyl N-([(2S,3S)-3-carboxyoxiran-2-yl]carbonyl)-L-leucyl-L-prolinate [Frlan 2006]; benzyl N-[(3-carboxyaziridin-2-yl)carbonyl]-L-leucyl-L-prolinate [Frlan 2006]; benzyl [(1R)-1-((1-[hydroxy(3-oxo-2-phenylcycloprop-1-en-1-yl)methyl]-2-methylpropyl)carbamoyl)-2-methylpropyl]carbamate (IC50: 0.000044 mM) [Frlan 2006]; benzyl [(1R)-1-((1-[hydroxy(3-oxo-2-phenylcycloprop-1-en-1-yl)methyl]-4-methylpentyl)carbamoyl)-2-methylpropyl]carbamate (IC50: 0.0290 mM) [Frlan 2006]; benzyl [(1R)-1-([1-benzyl-2-hydroxy-2-(3-oxo-2-phenylcycloprop-1-en-1-yl)ethyl]carbamoyl)-2-methylpropyl]carbamate (IC50: more than 0.1 mM) [Frlan 2006]; benzyl [(1R)-1-([2-hydroxy-1-methyl-2-(3-oxo-2-phenylcycloprop-1-en-1-yl)ethyl]carbamoyl)-2-methylpropyl]carbamate (IC50: 0.0229 mM) [Frlan 2006]; benzyl [(1R)-2-((1-[hydroxy(3-oxo-2-phenylcycloprop-1-en-1-yl)methyl]-2-methylpropyl)amino)-1-methyl-2-oxoethyl]carbamate (IC50: 0.00945 mM) [Frlan 2006]; benzyl [(1S)-1-((1-[hydroxy(3-oxo-2-phenylcycloprop-1-en-1-yl)methyl]-2-methylpropyl)carbamoyl)-2-methylpropyl]carbamate (IC50: 0.00071 mM) [Frlan 2006]; CA028 (irreversible inhibition, IC50: 0.000140 mM) [Frlan 2006]; CA030 (irreversible inhibition, IC50: 0.00000438 mM) [Frlan 2006]; CA074 (irreversible inhibition, IC50: 0.00000194 mM) [Frlan 2006]; cathestatin A (irreversible inhibition, IC50: 0.000260 mM) [Frlan 2006]; cathestatin B (irreversible inhibition, IC50: 0.000280 mM) [Frlan 2006]; cathestatin C (irreversible inhibition, IC50: 0.000114 mM) [Frlan 2006]; E-64 (irreversible inhibition, IC50: 0.000055 mM) [Frlan 2006]; E-64c (irreversible inhibition, IC50: 0.00000870 mM) [Frlan 2006]; estatin A (irreversible inhibition, IC50: 0.000270 mM) [Frlan 2006]; estatin B (irreversible inhibition, IC50: 0.000320 mM) [Frlan 2006]; ethyl (2R,3R)-3-(((1S)-1-[(4-carbamimidamidobutyl)carbamoyl]-3-methylbutyl)carbamoyl)oxirane-2-carboxylate [Frlan 2006]; ethyl (2S,3S)-3-(((1S)-3-methyl-1-[(3-methylbutyl)carbamoyl]butyl)carbamoyl)oxirane-2-carboxylate [Frlan 2006]
Inhibitors (-) in Homo sapiens: ethyl 1-[(2R)-2-((1S)-1-(acetyloxy)-2-[((N-[(2,4-difluorophenyl)carbonyl]-L-phenylalanyl)amino)oxy]-2-oxoethyl)pentanoyl]prolinate (IC50: 4.4 mM) [Frlan 2006]; leupeptin (IC50: 0.0000213 mM) [Frlan 2006]; methyl N-([(2R,3R)-3-([(1R)-1-([(2S)-2-carboxypyrrolidin-1-yl]carbonyl)-3-methylbutyl]carbamoyl)oxiran-2-yl]carbonyl)-L-leucylglycylglycinate [Frlan 2006]; methyl N-([(2S,3S)-3-([(1R)-1-([(2S)-2-carboxypyrrolidin-1-yl]carbonyl)-3-methylbutyl]carbamoyl)oxiran-2-yl]carbonyl)-L-leucylglycylglycinate [Frlan 2006]; mizaridine (IC50: 0.00205 mM) [Frlan 2006]; N-(((2R,3R)-3-[(1-methylethyl)carbamoyl]oxiran-2-yl)carbonyl)-L-leucyl-L-proline [Frlan 2006]; N-(((2S,3S)-3-[(1-methylethyl)carbamoyl]oxiran-2-yl)carbonyl)-L-leucyl-L-proline [Frlan 2006]; N-((1S)-2-[(2R,3R)-2-[(benzyloxy)carbonyl]-3-(ethoxycarbonyl)aziridin-1-yl]-1-methyl-2-oxoethyl)-Na-(tert-butoxycarbonyl)-L-phenylalaninamide [Frlan 2006]; N-(3-carboxy-1,2,4-thiadiazolidin-5-yl)-L-leucyl-L-proline (IC50: 0.300 mM) [Frlan 2006]; N-(3-methoxy-1,2,4-thiadiazolidin-5-yl)-L-leucyl-L-proline (IC50: 0.0026 mM) [Frlan 2006]; N-(3-methyl-1,2,4-thiadiazolidin-5-yl)-L-leucyl-L-proline (IC50: 0.447 mM) [Frlan 2006]; N-(3-phenyl-1,2,4-thiadiazolidin-5-yl)-L-leucyl-L-proline (IC50: 0.074 mM) [Frlan 2006]; N-([(2R,3R)-1-[N-(tert-butoxycarbonyl)-L-phenylalanyl]-3-(ethoxycarbonyl)aziridin-2-yl]carbonyl)-L-leucyl-L-proline [Frlan 2006]; N-([(2R,3R)-3-((5-amino-1-[(4-carbamimidamidobutyl)carbamoyl]pentyl)carbamoyl)oxiran-2-yl]carbonyl)-L-leucyl-L-proline [Frlan 2006]; N-([(2R,3R)-3-(butoxycarbonyl)oxiran-2-yl]carbonyl)-L-leucyl-L-proline [Frlan 2006]; N-([(2R,3R)-3-(ethoxycarbonyl)oxiran-2-yl]carbonyl)-L-leucyl-L-arginine [Frlan 2006]; N-([(2R,3R)-3-(ethoxycarbonyl)oxiran-2-yl]carbonyl)-L-leucyl-L-proline [Frlan 2006]; N-([(2R,3R)-3-([(1R)-1-([(2S)-2-carboxypyrrolidin-1-yl]carbonyl)-3-methylbutyl]carbamoyl)oxiran-2-yl]carbonyl)-L-leucylglycyl-N-(6-[((2-[6-(diethylamino)-3-(diethyliminio)-3H-xanthen-9-yl]phenyl)carbonyl)amino]hexyl)glycinamide [Frlan 2006]; N-([(2R,3R)-3-([(1R)-1-([(2S)-2-carboxypyrrolidin-1-yl]carbonyl)-3-methylbutyl]carbamoyl)oxiran-2-yl]carbonyl)-L-leucylglycyl-N-[6-((5-[(4R)-2-oxohexahydro-1H-thieno[3,4-d]imidazol-4-yl]pentanoyl)amino)hexyl]glycinamide [Frlan 2006]; N-([(2R,3R)-3-carboxyoxiran-2-yl]carbonyl)-L-leucyl-L-arginine [Frlan 2006]; N-([(2R,3R)-3-carboxyoxiran-2-yl]carbonyl)-L-leucyl-L-proline [Frlan 2006]; N-([(2S,3S)-1-[N-(tert-butoxycarbonyl)-L-phenylalanyl]-3-(ethoxycarbonyl)aziridin-2-yl]carbonyl)-L-leucyl-L-proline [Frlan 2006]

References:
[Brzin 1988] Brzin, J.; Popovic, T.; Drobnic-Kosorok, M.; Kotnik, M.; Turk, V. Inhibitors of cysteine proteinases from potato (1988), Biol. Chem. Hoppe-Seyler, 369, 233-238.
[Buttle 1988] Buttle, D.J.; Bonner, B.C.; Burnett, D.; Barrett, A.J. A catalytically active high-Mr form of human cathepsin B from sputum (1988), Biochem. J., 254, 693-699.
[Baricos 1988] Baricos, W.H.; Zhou, Y.; Mason, R.W.; Barrett, A.J. Human kidney cathepsins B and L. Characterization and potential role in degradation of glomerular basement membrane (1988), Biochem. J., 252, 301-304.
[Simon 1986] Simon, J.; Duffy, M.J. Characterization of a cathepsin B-like enzyme from breast cancer (1986), Biochem. Soc. Trans., 14, 460.
[Gounaris 1982] Gounaris, A.D.; Slater, E.E. Cathepsin B from human renal cortex (1982), Biochem. J., 205, 295-302.
[Evans 1978] Evans, P.; Etherington, D.J. Characterisation of cathepsin B and collagenolytic cathepsin from human placenta (1978), Eur. J. Biochem., 83, 87-97.
[Swanson 1974] Swanson, A.A.; Martin, B.J.; Spicer, S.S. Human placental cathepsin B1. Isolation and some physical properties (1974), Biochem. J., 137, 223-228.
[Therrien 2001] Therrien, C.; Lachance, P.; Sulea, T.; Purisima, E.O.; Qi, H.; Ziomek, E.; Alvarez-Hernandez, A.; Roush, W.R.; Menard, R. Cathepsins X and B can be differentiated through their respective mono- and dipeptidyl carboxypeptidase activities (2001), Biochemistry, 40, 2702-2711.
[Menard 2001] Menard, R.; Therrien, C.; Lachance, P.; Sulea, T.; Qi, H.; Alvarez-Hernandez, A.; Roush, W.R. Cathepsins X and B display distinct activity profiles that can be exploited for inhibitor design (2001), Biol. Chem., 382, 839-845.
[Schaschke 2002] Schaschke, N.; Deluca, D.; Assfalg-Machleidt, I.; Hohneke, C.; Sommerhoff, C.P.; Machleidt, W. Epoxysuccinyl peptide-derived cathepsin B inhibitors: modulating membrane permeability by conjugation with the C-terminal heptapeptide segment of penetratin (2002), Biol. Chem., 383, 849-852.
[Nakagomi 2002] Nakagomi, K.; Fujimura, A.; Maeda, H.; Sadakane, Y.; Fujii, N.; Akizawa, T.; Tanimura, T.; Hatanaka, Y. Isolation of novel peptides, cabin-1, -2, -3, and -4, that inhibit cathepsin B from a thermolysin digest of human plasma (2002), Biol. Pharm. Bull., 25, 564-568.
[Cathers 2002] Cathers, B.E.; Barrett, C.; Palmer, J.T.; Rydzewski, R.M. pH Dependence of inhibitors targeting the occluding loop of cathepsin B (2002), Bioorg. Chem., 30, 264-275.
[Almeida 2001] Almeida, P.C.; Nantes, I.L.; Chagas, J.R.; Rizzi, C.C.; Faljoni-Alario, A.; Carmona, E.; Juliano, L.; Nader, H.B.; Tersariol, I.L. Cathepsin B activity regulation. Heparin-like glycosaminogylcans protect human cathepsin B from alkaline pH-induced inactivation (2001), J. Biol. Chem., 276, 944-951.
[Lindkvist 2006] Lindkvist, B.; Fajardo, I.; Pejler, G.; Borgstrom, A. Cathepsin B activates human trypsinogen 1 but not proelastase 2 or procarboxypeptidase B (2006), Pancreatology, 6, 224-231.
[Pan 2005] Pan, X.; Tan, N.; Zeng, G.; Zhang, Y.; Jia, R. Amentoflavone and its derivatives as novel natural inhibitors of human Cathepsin B (2005), Bioorg. Med. Chem., 13, 5819-5825.
[Cunha 2005] Cunha, R.L.; Urano, M.E.; Chagas, J.R.; Almeida, P.C.; Bincoletto, C.; Tersariol, I.L.; Comasseto, J.V. Tellurium-based cysteine protease inhibitors: evaluation of novel organotellurium(IV) compounds as inhibitors of human cathepsin B (2005), Bioorg. Med. Chem. Lett., 15, 755-760.
[Frlan 2006] Frlan, R.; Gobec, S. Inhibitors of cathepsin B (2006), Curr. Med. Chem., 13, 2309-2327.
[Premzl 2006] Premzl, A.; Turk, V.; Kos, J. Intracellular proteolytic activity of cathepsin B is associated with capillary-like tube formation by endothelial cells in vitro (2006), J. Cell. Biochem., 97, 1230-1240.
[Hoang 2008a] Hoang, V.L.; Li, Y.; Kim, S.K. Cathepsin B inhibitory activities of phthalates isolated from a marine Pseudomonas strain (2008), Bioorg. Med. Chem. Lett., 18, 2083-2088.
[Sandes 2007] Sandes, E.; Lodillinsky, C.; Cwirenbaum, R.; Argueelles, C.; Casabe, A.; Eijan, A.M. Cathepsin B is involved in the apoptosis intrinsic pathway induced by Bacillus Calmette-Guerin in transitional cancer cell lines (2007), Int. J. Mol. Med., 20, 823-828.
[Nagaraj 2006] Nagaraj, N.S.; Vigneswaran, N.; Zacharias, W. Cathepsin B mediates TRAIL-induced apoptosis in oral cancer cells (2006), J. Cancer Res. Clin. Oncol., 132, 171-183.
[Rhee 2009] Rhee, S.H.; Kang, J.; Nahm, D.S. Cystatins and cathepsin B during orthodontic tooth movement (2009), Am. J. Orthod. Dentofacial. Orthop., 135, 99-105.
[Cavallo-Medved 2009] Cavallo-Medved, D.; Rudy, D.; Blum, G.; Bogyo, M.; Caglic, D.; Sloane, B.F. Live-cell imaging demonstrates extracellular matrix degradation in association with active cathepsin B in caveolae of endothelial cells during tube formation (2009), Exp. Cell Res., 315, 1234-1246.
[Yamaguchi 2008] Yamaguchi, T.; Naruishi, K.; Arai, H.; Nishimura, F.; Takashiba, S. IL-6/sIL-6R enhances cathepsin B and L production via caveolin-1-mediated JNK-AP-1 pathway in human gingival fibroblasts (2008), J. Cell. Physiol., 217, 423-432.
[Elkaim 2008] Elkaim, R.; Werner, S.; Kocgozlu, L.; Tenenbaum, H. P. gingivalis regulates the expression of cathepsin B and cystatin C (2008), J. Dent. Res., 87, 932-936.
[Schenker 2008] Schenker, P.; Alfarano, P.; Kolb, P.; Caflisch, A.; Baici, A. A double-headed cathepsin B inhibitor devoid of warhead (2008), Protein Sci., 17, 2145-2155.
[Geraghty 2008] Geraghty, P.; Rogan, M.P.; Greene, C.M.; Brantly, M.L.; ONeill, S.J.; Taggart, C.C.; McElvaney, N.G. Alpha-1-antitrypsin aerosolised augmentation abrogates neutrophil elastase-induced expression of cathepsin B and matrix metalloprotease 2 in vivo and in vitro (2008), Thorax, 63, 621-626.
[Wang 2008] Wang, C.; Jiang, Z.; Yao, J.; Wu, X.; Sun, L.; Liu, C.; Duan, W.; Yan, M.; Sun, L.; Liu, J.; Zhang, L. Participation of cathepsin B in emodin-induced apoptosis in HK-2 cells (2008), Toxicol. Lett., 181, 196-204.
[Li 2009a] Li, J.H.; DAlessio, A.; Pober, J.S. Lipopolysaccharide can trigger a cathepsin B-dependent programmed death response in human endothelial cells (2009), Am. J. Pathol., 175, 1124-1135.
[Morishige 2010] Morishige, T.; Yoshioka, Y.; Tanabe, A.; Yao, X.; Tsunoda, S.; Tsutsumi, Y.; Mukai, Y.; Okada, N.; Nakagawa, S. Titanium dioxide induces different levels of IL-1beta production dependent on its particle characteristics through caspase-1 activation mediated by reactive oxygen species and cathepsin B (2010), Biochem. Biophys. Res. Commun., 392, 160-165.
[Cunha 2009] Cunha, R.L.; Gouvea, I.E.; Feitosa, G.P.; Alves, M.F.; Broemme, D.; Comasseto, J.V.; Tersariol, I.L.; Juliano, L. Irreversible inhibition of human cathepsins B, L, S and K by hypervalent tellurium compounds (2009), Biol. Chem., 390, 1205-1212.
[Li 2009b] Li, J.; Petrassi, H.; Tumanut, C.; Masick, B.; Trussell, C.; Harris, J. Substrate optimization for monitoring cathepsin C activity in live cells (2009), Bioorg. Med. Chem., 17, 1064-1070.
[Bhoopathi 2010] Bhoopathi, P.; Chetty, C.; Gujrati, M.; Dinh, D.H.; Rao, J.S.; Lakka, S. Cathepsin B facilitates autophagy-mediated apoptosis in SPARC overexpressed primitive neuroectodermal tumor cells (2010), Cell Death Differ., 17, 1529-1539.
[Huryn 2009] Huryn, D.M.; Smith, A.B. The identification, characterization and optimization of small molecule probes of cysteine proteases: experiences of the Penn center for molecular discovery with cathepsin B and cathepsin L (2009), Curr. Top. Med. Chem., 9, 1206-1216.
[Spencer 2009a] Spencer, J.; Casini, A.; Zava, O.; Rathnam, R.P.; Velhanda, S.K.; Pfeffer, M.; Callear, S.K.; Hursthouse, M.B.; Dyson, P.J. Excellent correlation between cathepsin B inhibition and cytotoxicity for a series of palladacycles (2009), Dalton Trans., 2009, 10731-10735.
[Casini 2010] Casini, A.; Edafe, F.; Erlandsson, M.; Gonsalvi, L.; Ciancetta, A.; Re, N.; Ienco, A.; Messori, L.; Peruzzini, M.; Dyson, P.J. Rationalization of the inhibition activity of structurally related organometallic compounds against the drug target cathepsin B by DFT (2010), Dalton Trans., 39, 5556-5563.
[Mirkovic 2009] Mirkovic, B.; Premzl, A.; Hodnik, V.; Doljak, B.; Jevnikar, Z.; Anderluh, G.; Kos, J. Regulation of cathepsin B activity by 2A2 monoclonal antibody (2009), FEBS J., 276, 4739-4751.
[Pungercar 2009] Pungercar, J.R.; Caglic, D.; Sajid, M.; Dolinar, M.; Vasiljeva, O.; Pozgan, U.; Turk, D.; Bogyo, M.; Turk, V.; Turk, B. Autocatalytic processing of procathepsin B is triggered by proenzyme activity (2009), FEBS J., 276, 660-668.
[Reich 2009] Reich, M.; Wieczerzak, E.; Jankowska, E.; Palesch, D.; Boehm, B.O.; Burster, T. Specific cathepsin B inhibitor is cell-permeable and activates presentation of TTC in primary human dendritic cells (2009), Immunol. Lett., 123, 155-159.
[Beckham 2009] Beckham, S.A.; Piedrafita, D.; Phillips, C.I.; Samarawickrema, N.; Law, R.H.; Smooker, P.M.; Quinsey, N.S.; Irving, J.A.; Greenwood, D.; Verhelst, S.H.; Bogyo, M.; Turk, B.; Coetzer, T.H.; Wijeyewickrema, L.C.; Spithill, T.W.; Pike, R.N. A major cathepsin B protease from the liver fluke Fasciola hepatica has atypical active site features and a potential role in the digestive tract of newly excysted juvenile parasites (2009), Int. J. Biochem. Cell Biol., 41, 1601-1612.
[Puissant 2010] Puissant, A.; Colosetti, P.; Robert, G.; Cassuto, J.P.; Raynaud, S.; Auberger, P. Cathepsin B release after imatinib-mediated lysosomal membrane permeabilization triggers BCR-ABL cleavage and elimination of chronic myelogenous leukemia cells (2010), Leukemia, 24, 115-124.
[Joy 2010] Joy, B.; Sivadasan, R.; Abraham T, E.; John, M.; Sobhan, P.K.; Seervi, M.; Santhoshkumar, T.R. Lysosomal destabilization and cathepsin B contributes for cytochrome c release and caspase activation in embelin-induced apoptosis (2010), Mol. Carcinog., 49, 324-336.
[Gole 2009] Gole, B.; Duran Alonso, M.B.; Dolenc, V.; Lah, T. Post-translational regulation of cathepsin B, but not of other cysteine cathepsins, contributes to increased glioblastoma cell invasiveness in vitro (2009), Pathol. Oncol. Res., 15, 711-723.
[Murata 2010] Murata, R.M.; Yatsuda, R.; dos Santos, M.H.; Kohn, L.K.; Martins, F.T.; Nagem, T.J.; Alencar, S.M.; de Carvalho, J.E.; Rosalen, P.L. Antiproliferative effect of benzophenones and their influence on cathepsin activity (2010), Phytother. Res., 24, 379-383.
[Bien 2010] Bien, S.; Rimmbach, C.; Neumann, H.; Niessen, J.; Reimer, E.; Ritter, C.A.; Rosskopf, D.; Cinatl, J.; Michaelis, M.; Schroeder, H.W.; Kroemer, H.K. Doxorubicin-induced cell death requires cathepsin B in HeLa cells (2010), Biochem. Pharmacol., 80, 1466-1477.
[Valadares 2010] Valadares, N.F.; Dellamano, M.; Soares-Costa, A.; Henrique-Silva, F.; Garratt, R.C. Molecular determinants of improved cathepsin B inhibition by new cystatins obtained by DNA shuffling (2010), BMC Struct. Biol., 10, 30.
[Asai 2011] Asai, M.; Yagishita, S.; Iwata, N.; Saido, T.C.; Ishiura, S.; Maruyama, K. An alternative metabolic pathway of amyloid precursor protein C-terminal fragments via cathepsin B in a human neuroglioma model (2011), FASEB J., 25, 3720-3730.
[Wisastra 2011] Wisastra, R.; Ghizzoni, M.; Maarsingh, H.; Minnaard, A.J.; Haisma, H.J.; Dekker, F.J. Isothiazolones; thiol-reactive inhibitors of cysteine protease cathepsin B and histone acetyltransferase PCAF (2011), Org. Biomol. Chem., 9, 1817-1822.
[Gogiel 2012] Gogiel, T.; Galewska, Z.; Romanowicz, L. Differential distribution of cathepsin B in human umbilical cord tissues (2012), Acta Biochim. Pol., 59, 679-684.
[Kim 2013] Kim, C.J.; Lee, D.I.; Zhang, D.; Lee, C.H.; Ahn, I.S. New strategy for selective and sensitive assay of cathepsin B using a dityrosine-based material (2013), Anal. Biochem., 435, 166-173.
[Wyczalkowska-Tomasik 2012] Wyczalkowska-Tomasik, A.; Plczek, L. Cathepsin B and L activity in the serum during the human aging process: cathepsin B and L in aging (2012), Arch. Gerontol. Geriatr., 55, 735-738.
[Sosic 2013] Sosic, I.; Mirkovic, B.; Arenz, K.; Stefane, B.; Kos, J.; Gobec, S. Development of new cathepsin B inhibitors: combining bioisosteric replacements and structure-based design to explore the structure-activity relationships of nitroxoline derivatives (2013), J. Med. Chem., 56, 521-533.
[Edem 2014] Edem, P.E.; Czorny, S.; Valliant, J.F. Synthesis and evaluation of radioiodinated acyloxymethyl ketones as activity-based probes for cathepsin B (2014), J. Med. Chem., 57, 9564-9577.
[Zhang 2017] Zhang, X.; Yang, X.; Wang, H.; Li, S.; Guo, K.; Jiang, D.; Xiao, J.; Liang, D. Design, synthesis, and structure-activity relationship study of epoxysuccinyl-peptide derivatives as cathepsin B inhibitors (2017), Biol. Pharm. Bull., 40, 1240-1246 .
[Schmitz 2019] Schmitz, J.; Gilberg, E.; Loeser, R.; Bajorath, J.; Bartz, U.; Guetschow, M. Cathepsin B Active site mapping with peptidic substrates and inhibitors (2019), Bioorg. Med. Chem., 27, 1-15 .
[Sosic 2018] Sosic, I.; Mitrovic, A.; Curic, H.; Knez, D.; Brodnik Zugelj, H.; Stefane, B.; Kos, J.; Gobec, S. Cathepsin B inhibitors Further exploration of the nitroxoline core (2018), Bioorg. Med. Chem. Lett., 28, 1239-1247 .